Model for the regulatory function of PKA in the cAMP pathway
The role of PKAc1 in gene regulation and trichodimerol production in Trichoderma reesei. Wolfgang Hinterdobler, et al. Fungal Biol Biotechnol. 2019;6:12. PMC6734591, F1

Model for the regulatory function of PKA in the cAMP pathway. Adenylate cyclase ACY impacts cAMP dependent function of PKA. The regulation of plant cell wall degrading enzymes by PKA is in parts mediated via phosphorylation of the carbon catabolite repressor CRE1 and the photoreceptor complex of BLR1 and BLR2. Function of the photoreceptor ENV1 on the BLR-complex overlaps with PKA regulation regarding enzyme production. The regulatory effect of ENV1 in part shows a cAMP level dependent output. PKA further positively impacts sexual development as well as production of secondary metabolites (for details see “”)

Automatic matches of the figure's words to Homo sapiens gene names (unchecked): PRKAR2A, PRKAR2B, PRKACG, PRKACA, PRKACB, CCR7, PRKAR1B, CXCR5, PRKAR1A
